Organism: Frankineae/Propionibacterineae/Pseudonocardiaceae
Source: RegPrecise 3
Regulator type: Transcription factor
Genomes: Nocardioides sp. JS614 (1 genes); Saccharopolyspora erythraea NRRL 2338 (2 genes); Actinosynnema mirum DSM 43827 (2 genes); Saccharomonospora viridis DSM 43017 (1 genes); Nakamurella multipartita DSM 44233 (1 genes)
Most common sites: ATTGTCCTGT-(14)-ATTGGCCCGT-(4)-GCAGGCCACT, AGTGGCCCTT-(14)-ATTGGCCCTT-(3)-CGATGCCACT, TGTGGCATTT-(14)-ATTGGCACTT-(3)-TAATGCCACT, AGTGGCATCC-(14)-ATTGGCACTT-(4)-GGGTGCCACT, AGTGGACTGC-(14)-ATTGGCTCCT-(4)-GCGGGCCACG, AGTGGCCTGC-(14)-AATGGCCCTT-(3)-GCAGGCCACG

Regulated gene orthologs, most conserved first:
- pdxO (Pyridoxamine 5'-phosphate oxidase-related, FMN-binding): 4 of 5 genomes (Noca_3467, SACE_6132, Amir_5990, Namu_0647)
- pdxS (Pyridoxine biosynthesis glutamine amidotransferase, synthase subunit (EC 2.4.2.-)): 2 of 5 genomes (Amir_2108, Svir_14990)
- PF00701 (Dihydrodipicolinate synthase (EC 4.2.1.52)): 1 of 5 genomes (SACE_1253)

Regulog: PdxR2 - Frankineae/Propionibacterineae/Pseudonocardiaceae
Biological process: Pyridoxine biosynthesis
Effector: Pyridoxal-5-phosphate
Regulator family: GntR/MocR
